Organism: Listeria monocytogenes serotype 4a (strain HCC23)

Member: Probable tRNA sulfurtransferase, gene thiI (LMHCC_0970), UniProt B8DHE9, EC 2.8.1.4
  [ThiI sulfur-carrier protein]-S-sulfanyl-L-cysteine + a uridine in tRNA + 2 reduced [2Fe-2S]-[ferredoxin] + ATP + H(+) = [ThiI sulfur-carrier protein]-L-cysteine + a 4-thiouridine in tRNA + 2 oxidized [2Fe-2S]-[ferredoxin] + AMP + diphosphate [RHEA:24176]
  [ThiS sulfur-carrier protein]-C-terminal Gly-Gly-AMP + S-sulfanyl-L-cysteinyl-[cysteine desulfurase] + AH2 = [ThiS sulfur-carrier protein]-C-terminal-Gly-aminoethanethioate + L-cysteinyl-[cysteine desulfurase] + A + AMP + 2 H(+) [RHEA:43340]
  Location: Cytoplasm
  Function: Catalyzes the ATP-dependent transfer of a sulfur to tRNA to produce 4-thiouridine in position 8 of tRNAs, which functions as a near-UV photosensor. Also catalyzes the transfer of sulfur to the sulfur carrier protein ThiS, forming ThiS-thiocarboxylate. This is a step in the synthesis of thiazole, in the thiamine biosynthesis pathway. The sulfur is donated as persulfide by IscS.
  Evidence for the pathway: by sequence model

Sub-pathway: 4-methyl-5-(2-phosphoethyl)-thiazole from 5-(2-hydroxyethyl)-4-methylthiazole
Step 1 of 1: Hydroxyethylthiazole kinase, gene thiM (LMHCC_2317), UniProt B8DET2, EC 2.7.1.50
  5-(2-hydroxyethyl)-4-methylthiazole + ATP = 4-methyl-5-(2-phosphooxyethyl)-thiazole + ADP + H(+) [RHEA:24212]
  Cofactors: Mg(2+)
  Evidence for the pathway: by sequence model

Sub-pathway: thiamine phosphate from 4-amino-2-methyl-5-diphosphomethylpyrimidine and 4-methyl-5-(2-phosphoethyl)-thiazole
Step 1 of 1: Thiamine-phosphate synthase, gene thiE (LMHCC_2315), UniProt B8DET0, EC 2.5.1.3
  2-[(2R,5Z)-2-carboxy-4-methylthiazol-5(2H)-ylidene]ethyl phosphate + 4-amino-2-methyl-5-(diphosphooxymethyl)pyrimidine + 2 H(+) = thiamine phosphate + CO2 + diphosphate [RHEA:47844]
  2-(2-carboxy-4-methylthiazol-5-yl)ethyl phosphate + 4-amino-2-methyl-5-(diphosphooxymethyl)pyrimidine + 2 H(+) = thiamine phosphate + CO2 + diphosphate [RHEA:47848]
  4-methyl-5-(2-phosphooxyethyl)-thiazole + 4-amino-2-methyl-5-(diphosphooxymethyl)pyrimidine + H(+) = thiamine phosphate + diphosphate [RHEA:22328]
  Cofactors: Mg(2+)
  Evidence for the pathway: by sequence model

Pathway: thiamine diphosphate biosynthesis (cofactor biosynthesis) in Listeria monocytogenes serotype 4a (strain HCC23).
